prdm12b (ZFIN:ZDB-GENE-041114-172)
Organism: Danio rerio
Type: Gene Ontology causal activity model

Annotated activities:
- prdm12b acts causally upstream of or within ventral spinal cord interneuron specification [PMID 24631215]
- prdm12b acts causally upstream of or within primitive erythrocyte differentiation [PMID 24240475]
- prdm12b acts causally upstream of or within hematopoietic progenitor cell differentiation [PMID 24240475]